T-box(Ala) regulon
Streptococcus mitis B6, RegPrecise 3

Biological process: Amino acid metabolism
Effector: Ala-tRNA
Regulator family: RF00230
Regulog: T-box(Ala) - Streptococcaceae
Regulator type: RNA regulatory element
Size: 2 genes in 1 operons
Method: comparative genomics reconstruction; positions are relative to the first gene's start codon

Regulated operons:
Operon COG4894-alaS
  Element: AGAAAGTTGAGAATT... at -198 (score 57.4)
  COG4894 (smi_0748): hypothetical protein
  alaS (smi_0749): Alanyl-tRNA synthetase (EC 6.1.1.7)
